Curated chemical-gene interactions, Comparative Toxicogenomics Database (part 8 of 9)
Organism: Rattus norvegicus

- [bisphenol A co-treated with bisphenol F co-treated with the compound] results in decreased expression of WNT4 mRNA (PMID 36041667)
- [bisphenol A co-treated with bisphenol F co-treated with the compound] results in decreased expression of WNT7B mRNA (PMID 36041667)
- [bisphenol A co-treated with bisphenol F co-treated with the compound] results in decreased expression of XPNPEP3 mRNA (PMID 36041667)
- [bisphenol A co-treated with bisphenol F co-treated with the compound] results in increased expression of XRCC1 mRNA (PMID 36041667)
- [bisphenol A co-treated with bisphenol F co-treated with the compound] results in decreased expression of YBEY mRNA (PMID 36041667)
- [bisphenol A co-treated with bisphenol F co-treated with the compound] results in increased expression of YEATS4 mRNA (PMID 36041667)
- [bisphenol A co-treated with bisphenol F co-treated with the compound] results in increased expression of YIF1A mRNA (PMID 36041667)
- [bisphenol A co-treated with bisphenol F co-treated with the compound] results in decreased expression of YME1L1 mRNA (PMID 36041667)
- [bisphenol A co-treated with bisphenol F co-treated with the compound] results in increased expression of YWHAG mRNA (PMID 36041667)
- [bisphenol A co-treated with bisphenol F co-treated with the compound] results in decreased expression of YWHAH mRNA (PMID 36041667)
- [bisphenol A co-treated with bisphenol F co-treated with the compound] results in increased expression of ZBED4 mRNA (PMID 36041667)
- [bisphenol A co-treated with bisphenol F co-treated with the compound] results in increased expression of ZBED5 mRNA (PMID 36041667)
- [bisphenol A co-treated with bisphenol F co-treated with the compound] results in decreased expression of ZCCHC17 mRNA (PMID 36041667)
- [bisphenol A co-treated with bisphenol F co-treated with the compound] results in increased expression of ZCCHC8 mRNA (PMID 36041667)
- [bisphenol A co-treated with bisphenol F co-treated with the compound] results in decreased expression of ZDHHC21 mRNA (PMID 36041667)
- [bisphenol A co-treated with bisphenol F co-treated with the compound] results in decreased expression of ZEB2 mRNA (PMID 36041667)
- [bisphenol A co-treated with bisphenol F co-treated with the compound] results in decreased expression of ZFP160 mRNA (PMID 36041667)
- [bisphenol A co-treated with bisphenol F co-treated with the compound] results in decreased expression of ZFP354A mRNA (PMID 36041667)
- [bisphenol A co-treated with bisphenol F co-treated with the compound] results in decreased expression of ZFP382 mRNA (PMID 36041667)
- [bisphenol A co-treated with bisphenol F co-treated with the compound] results in decreased expression of ZFP385A mRNA (PMID 36041667)
- [bisphenol A co-treated with bisphenol F co-treated with the compound] results in decreased expression of ZFP39 mRNA (PMID 36041667)
- [bisphenol A co-treated with bisphenol F co-treated with the compound] results in decreased expression of ZFP428 mRNA (PMID 36041667)
- [bisphenol A co-treated with bisphenol F co-treated with the compound] results in decreased expression of ZFP446 mRNA (PMID 36041667)
- [bisphenol A co-treated with bisphenol F co-treated with the compound] results in decreased expression of ZFP526 mRNA (PMID 36041667)
- [bisphenol A co-treated with bisphenol F co-treated with the compound] results in decreased expression of ZFP575 mRNA (PMID 36041667)
- [bisphenol A co-treated with bisphenol F co-treated with the compound] results in increased expression of ZFP61 mRNA (PMID 36041667)
- [bisphenol A co-treated with bisphenol F co-treated with the compound] results in decreased expression of ZFP668 mRNA (PMID 36041667)
- [bisphenol A co-treated with bisphenol F co-treated with the compound] results in decreased expression of ZFP7 mRNA (PMID 36041667)
- [bisphenol A co-treated with bisphenol F co-treated with the compound] results in decreased expression of ZFP777 mRNA (PMID 36041667)
- [bisphenol A co-treated with bisphenol F co-treated with the compound] results in decreased expression of ZFP791 mRNA (PMID 36041667)
- [bisphenol A co-treated with bisphenol F co-treated with the compound] results in decreased expression of ZFP9 mRNA (PMID 36041667)
- [bisphenol A co-treated with bisphenol F co-treated with the compound] results in decreased expression of ZFP956 mRNA (PMID 36041667)
- [bisphenol A co-treated with bisphenol F co-treated with the compound] results in decreased expression of ZFTRAF1 mRNA (PMID 36041667)
- [bisphenol A co-treated with bisphenol F co-treated with the compound] results in decreased expression of ZG16B mRNA (PMID 36041667)
- [bisphenol A co-treated with bisphenol F co-treated with the compound] results in increased expression of ZIC5 mRNA (PMID 36041667)
- [bisphenol A co-treated with bisphenol F co-treated with the compound] results in decreased expression of ZMYM3 mRNA (PMID 36041667)
- [bisphenol A co-treated with bisphenol F co-treated with the compound] results in increased expression of ZMYND10 mRNA (PMID 36041667)
- [bisphenol A co-treated with bisphenol F co-treated with the compound] results in decreased expression of ZNHIT1 mRNA (PMID 36041667)
- [bisphenol A co-treated with bisphenol F co-treated with the compound] results in increased expression of ZNHIT2 mRNA (PMID 36041667)
- [bisphenol A co-treated with bisphenol F co-treated with the compound] results in decreased expression of ZSCAN26 mRNA (PMID 36041667)
- [bisphenol A co-treated with bisphenol F co-treated with the compound] results in decreased expression of ZSWIM8 mRNA (PMID 36041667)
- [bisphenol A co-treated with bisphenol F co-treated with the compound] results in decreased expression of ZWINT mRNA (PMID 36041667)

Effects on cell and tissue processes:
- [bisphenol F co-treated with the compound co-treated with bisphenol B co-treated with NG-Nitroarginine Methyl Ester] results in increased adenosine deaminase activity, in Corpus Striatum (PMID 39577800)
- [[bisphenol F co-treated with the compound co-treated with bisphenol B co-treated with NG-Nitroarginine Methyl Ester] results in increased adenosine deaminase activity] which results in increased activity of ADA protein, in Corpus Striatum (PMID 39577800)
- [bisphenol F co-treated with the compound co-treated with bisphenol B] promotes the reaction [NG-Nitroarginine Methyl Ester results in increased adenosine deaminase activity], in Corpus Striatum (PMID 39577800)
- [bisphenol F co-treated with the compound co-treated with bisphenol B] promotes the reaction [[NG-Nitroarginine Methyl Ester results in increased adenosine deaminase activity] which results in increased activity of ADA protein], in Corpus Striatum (PMID 39577800)
- [bisphenol F co-treated with the compound co-treated with bisphenol B] results in increased adenosine deaminase activity, in Corpus Striatum (PMID 39577800)
- [[bisphenol F co-treated with the compound co-treated with bisphenol B] results in increased adenosine deaminase activity] which results in increased activity of ADA protein, in Corpus Striatum (PMID 39577800)
- thymoquinone inhibits the reaction [[[bisphenol F co-treated with the compound co-treated with bisphenol B co-treated with NG-Nitroarginine Methyl Ester] results in increased adenosine deaminase activity] which results in increased activity of ADA protein], in Corpus Striatum (PMID 39577800)
- thymoquinone inhibits the reaction [[bisphenol F co-treated with the compound co-treated with bisphenol B] promotes the reaction [[NG-Nitroarginine Methyl Ester results in increased adenosine deaminase activity] which results in increased activity of ADA protein]], in Corpus Striatum (PMID 39577800)
- thymoquinone inhibits the reaction [[[bisphenol F co-treated with the compound co-treated with bisphenol B] results in increased adenosine deaminase activity] which results in increased activity of ADA protein], in Corpus Striatum (PMID 39577800)
- the compound affects amino acid metabolic process, in Serum (PMID 32203925)
- the compound affects amino acid metabolic process, in Urine (PMID 32203925)
- the compound results in increased antral ovarian follicle growth, in Ovary (PMID 31424294)
- [bisphenol B co-treated with bisphenol F co-treated with the compound co-treated with NG-Nitroarginine Methyl Ester] results in increased apoptotic process, in Corpus Striatum (PMID 39577800)
- [[bisphenol B co-treated with bisphenol F co-treated with the compound co-treated with NG-Nitroarginine Methyl Ester] results in increased apoptotic process] which results in increased expression of TP53 protein, in Corpus Striatum (PMID 39577800)
- [bisphenol B co-treated with bisphenol F co-treated with the compound] results in increased apoptotic process, in Corpus Striatum (PMID 39577800)
- [[bisphenol B co-treated with bisphenol F co-treated with the compound] results in increased apoptotic process] which results in increased expression of TP53 protein, in Corpus Striatum (PMID 39577800)
- thymoquinone inhibits the reaction [[[bisphenol B co-treated with bisphenol F co-treated with the compound co-treated with NG-Nitroarginine Methyl Ester] results in increased apoptotic process] which results in increased expression of TP53 protein], in Corpus Striatum (PMID 39577800)
- thymoquinone inhibits the reaction [[[bisphenol B co-treated with bisphenol F co-treated with the compound] results in increased apoptotic process] which results in increased expression of TP53 protein], in Corpus Striatum (PMID 39577800)
- [the compound co-treated with diethyl phthalate] results in increased arginase activity, in Heart (PMID 35900689)
- morin inhibits the reaction [[the compound co-treated with diethyl phthalate] results in increased arginase activity], in Heart (PMID 35900689)
- [bisphenol B co-treated with bisphenol F co-treated with the compound] promotes the reaction [NG-Nitroarginine Methyl Ester results in increased astrocyte activation], in Corpus Striatum (PMID 39577800)
- [[bisphenol B co-treated with bisphenol F co-treated with the compound] promotes the reaction [NG-Nitroarginine Methyl Ester results in increased astrocyte activation]] which results in increased expression of GFAP protein, in Corpus Striatum (PMID 39577800)
- [bisphenol B co-treated with bisphenol F co-treated with the compound] results in increased astrocyte activation, in Corpus Striatum (PMID 39577800)
- [[bisphenol B co-treated with bisphenol F co-treated with the compound] results in increased astrocyte activation] which results in increased expression of GFAP protein, in Corpus Striatum (PMID 39577800)
- thymoquinone inhibits the reaction [[[bisphenol B co-treated with bisphenol F co-treated with the compound] promotes the reaction [NG-Nitroarginine Methyl Ester results in increased astrocyte activation]] which results in increased expression of GFAP protein], in Corpus Striatum (PMID 39577800)
- thymoquinone inhibits the reaction [[[bisphenol B co-treated with bisphenol F co-treated with the compound] results in increased astrocyte activation] which results in increased expression of GFAP protein], in Corpus Striatum (PMID 39577800)
- the compound affects carbohydrate metabolic process, in Serum (PMID 32203925)
- the compound affects carbohydrate metabolic process, in Urine (PMID 32203925)
- [the compound affects carbohydrate metabolic process] which affects the metabolism of Sugars, in Serum (PMID 32203925)
- [the compound affects carbohydrate metabolic process] which affects the metabolism of Sugars, in Urine (PMID 32203925)
- 4-(2-phenyl-5,7-bis(trifluoromethyl)pyrazolo(1,5-a)pyrimidin-3-yl)phenol inhibits the reaction [the compound results in increased cardiac muscle cell contraction], in Heart Ventricles, Myocytes, Cardiac, Cells, Cultured (PMID 25723814)
- the compound results in increased cardiac muscle cell contraction, in Heart Ventricles, Myocytes, Cardiac, Cells, Cultured (PMID 25723814)
- the compound results in increased cardiac muscle hypertrophy, in Fetus, Myocytes, Cardiac, Cell Line (PMID 37611474)
- [bisphenol B co-treated with bisphenol F co-treated with the compound co-treated with NG-Nitroarginine Methyl Ester] results in decreased cell population proliferation, in Corpus Striatum (PMID 39577800)
- [[bisphenol B co-treated with bisphenol F co-treated with the compound co-treated with NG-Nitroarginine Methyl Ester] results in decreased cell population proliferation] which results in decreased expression of MKI67 protein, in Corpus Striatum (PMID 39577800)
- [bisphenol B co-treated with bisphenol F co-treated with the compound] results in decreased cell population proliferation, in Corpus Striatum (PMID 39577800)
- [[bisphenol B co-treated with bisphenol F co-treated with the compound] results in decreased cell population proliferation] which results in decreased expression of MKI67 protein, in Corpus Striatum (PMID 39577800)
- thymoquinone inhibits the reaction [[[bisphenol B co-treated with bisphenol F co-treated with the compound co-treated with NG-Nitroarginine Methyl Ester] results in decreased cell population proliferation] which results in decreased expression of MKI67 protein], in Corpus Striatum (PMID 39577800)
- thymoquinone inhibits the reaction [[[bisphenol B co-treated with bisphenol F co-treated with the compound] results in decreased cell population proliferation] which results in decreased expression of MKI67 protein], in Corpus Striatum (PMID 39577800)
- the compound results in decreased cellular metabolic process, in Epididymis, Spermatozoa (PMID 34838688)
- the compound results in increased cellular metabolic process, in Leydig Cells (PMID 37357847)
- Fulvestrant inhibits the reaction [the compound results in increased cellular metabolic process], in Leydig Cells (PMID 37357847)
- the compound results in decreased citrate synthase activity, in Liver, Mitochondria (PMID 31344369)
- [bisphenol F co-treated with the compound co-treated with bisphenol B] promotes the reaction [NG-Nitroarginine Methyl Ester results in increased cyclic-nucleotide phosphodiesterase activity], in Corpus Striatum (PMID 39577800)
- [bisphenol F co-treated with the compound co-treated with bisphenol B] results in increased cyclic-nucleotide phosphodiesterase activity, in Corpus Striatum (PMID 39577800)
- NG-Nitroarginine Methyl Ester promotes the reaction [[bisphenol F co-treated with the compound co-treated with bisphenol B] results in increased cyclic-nucleotide phosphodiesterase activity], in Corpus Striatum (PMID 39577800)
- thymoquinone inhibits the reaction [[bisphenol F co-treated with the compound co-treated with bisphenol B] promotes the reaction [NG-Nitroarginine Methyl Ester results in increased cyclic-nucleotide phosphodiesterase activity]], in Corpus Striatum (PMID 39577800)
- thymoquinone inhibits the reaction [[bisphenol F co-treated with the compound co-treated with bisphenol B] results in increased cyclic-nucleotide phosphodiesterase activity], in Corpus Striatum (PMID 39577800)
- thymoquinone inhibits the reaction [NG-Nitroarginine Methyl Ester promotes the reaction [[bisphenol F co-treated with the compound co-treated with bisphenol B] results in increased cyclic-nucleotide phosphodiesterase activity]], in Corpus Striatum (PMID 39577800)
- the compound affects estrogen metabolic process, in Serum (PMID 37357847)
- [the compound affects estrogen metabolic process] which results in increased abundance of Estradiol, in Serum (PMID 37357847)
- the compound results in increased gluconeogenesis, in Serum (PMID 31344369)
- the compound results in increased glutathione peroxidase activity, in Epididymis, Spermatozoa (PMID 34838688)
- the compound results in increased hydrogen peroxide biosynthetic process, in Liver, Mitochondria (PMID 31344369)
- the compound affects lipid catabolic process, in Epididymis, Spermatozoa (PMID 34838688)
- [the compound affects lipid catabolic process] which results in increased abundance of Malondialdehyde, in Epididymis, Spermatozoa (PMID 34838688)
- the compound results in increased lipid catabolic process, in Ovary (PMID 31424294)
- [the compound results in increased lipid catabolic process] which results in increased abundance of Thiobarbituric Acid Reactive Substances, in Ovary (PMID 31424294)
- [bisphenol F co-treated with the compound co-treated with bisphenol B] promotes the reaction [[NG-Nitroarginine Methyl Ester results in increased lipid oxidation] which results in increased abundance of Malondialdehyde], in Corpus Striatum (PMID 39577800)
- [bisphenol F co-treated with the compound co-treated with bisphenol B] results in increased lipid oxidation, in Corpus Striatum (PMID 39577800)
- [[bisphenol F co-treated with the compound co-treated with bisphenol B] results in increased lipid oxidation] which results in increased abundance of Malondialdehyde, in Corpus Striatum (PMID 39577800)
- the compound results in increased lipid oxidation, in Testis (PMID 29940534)
- [the compound results in increased lipid oxidation] which results in increased abundance of Thiobarbituric Acid Reactive Substances, in Testis (PMID 29940534)
- NG-Nitroarginine Methyl Ester promotes the reaction [[bisphenol F co-treated with the compound co-treated with bisphenol B] results in increased lipid oxidation], in Corpus Striatum (PMID 39577800)
- NG-Nitroarginine Methyl Ester promotes the reaction [[[bisphenol F co-treated with the compound co-treated with bisphenol B] results in increased lipid oxidation] which results in increased abundance of Malondialdehyde], in Corpus Striatum (PMID 39577800)
- thymoquinone inhibits the reaction [[bisphenol F co-treated with the compound co-treated with bisphenol B] promotes the reaction [[NG-Nitroarginine Methyl Ester results in increased lipid oxidation] which results in increased abundance of Malondialdehyde]], in Corpus Striatum (PMID 39577800)
- thymoquinone inhibits the reaction [[[bisphenol F co-treated with the compound co-treated with bisphenol B] results in increased lipid oxidation] which results in increased abundance of Malondialdehyde], in Corpus Striatum (PMID 39577800)
- thymoquinone inhibits the reaction [NG-Nitroarginine Methyl Ester promotes the reaction [[[bisphenol F co-treated with the compound co-treated with bisphenol B] results in increased lipid oxidation] which results in increased abundance of Malondialdehyde]], in Corpus Striatum (PMID 39577800)
- [bisphenol F co-treated with the compound co-treated with bisphenol B co-treated with NG-Nitroarginine Methyl Ester] results in increased monoamine oxidase activity, in Corpus Striatum (PMID 39577800)
- [[bisphenol F co-treated with the compound co-treated with bisphenol B co-treated with NG-Nitroarginine Methyl Ester] results in increased monoamine oxidase activity] which results in increased activity of MAOA protein, in Corpus Striatum (PMID 39577800)
- [bisphenol F co-treated with the compound co-treated with bisphenol B] results in increased monoamine oxidase activity, in Corpus Striatum (PMID 39577800)
- [[bisphenol F co-treated with the compound co-treated with bisphenol B] results in increased monoamine oxidase activity] which results in increased activity of MAOA protein, in Corpus Striatum (PMID 39577800)
- thymoquinone inhibits the reaction [[[bisphenol F co-treated with the compound co-treated with bisphenol B co-treated with NG-Nitroarginine Methyl Ester] results in increased monoamine oxidase activity] which results in increased activity of MAOA protein], in Corpus Striatum (PMID 39577800)
- thymoquinone inhibits the reaction [[[bisphenol F co-treated with the compound co-treated with bisphenol B] results in increased monoamine oxidase activity] which results in increased activity of MAOA protein], in Corpus Striatum (PMID 39577800)
- the compound inhibits the reaction [Triiodothyronine results in increased negative regulation of cell death], in Pituitary Gland, Epithelial Cells, Cell Line, Tumor (PMID 37487893)
- [the compound co-treated with diethyl phthalate] results in increased negative regulation of glutathione biosynthetic process, in Heart (PMID 35900689)
- morin inhibits the reaction [[the compound co-treated with diethyl phthalate] results in increased negative regulation of glutathione biosynthetic process], in Heart (PMID 35900689)
- [the compound co-treated with diethyl phthalate] results in increased negative regulation of nitric oxide biosynthetic process, in Heart (PMID 35900689)
- the compound results in increased negative regulation of peroxidase activity, in Testis (PMID 29940534)
- the compound results in increased negative regulation of testosterone biosynthetic process, in Testis (PMID 29940534)
- the compound results in increased negative regulation of testosterone secretion, in Plasma (PMID 29940534)
- the compound metabolite results in increased negative regulation of thyroid hormone mediated signaling pathway, in Pituitary Gland, Cell Line, Tumor (PMID 27213244)
- [bisphenol B co-treated with bisphenol F co-treated with the compound co-treated with NG-Nitroarginine Methyl Ester] results in decreased neuron differentiation, in Corpus Striatum (PMID 39577800)
- [[bisphenol B co-treated with bisphenol F co-treated with the compound co-treated with NG-Nitroarginine Methyl Ester] results in decreased neuron differentiation] which results in decreased expression of RBFOX3 protein, in Corpus Striatum (PMID 39577800)
- [bisphenol B co-treated with bisphenol F co-treated with the compound] results in decreased neuron differentiation, in Corpus Striatum (PMID 39577800)
- [[bisphenol B co-treated with bisphenol F co-treated with the compound] results in decreased neuron differentiation] which results in decreased expression of RBFOX3 protein, in Corpus Striatum (PMID 39577800)
- thymoquinone inhibits the reaction [[[bisphenol B co-treated with bisphenol F co-treated with the compound co-treated with NG-Nitroarginine Methyl Ester] results in decreased neuron differentiation] which results in decreased expression of RBFOX3 protein], in Corpus Striatum (PMID 39577800)
- thymoquinone inhibits the reaction [[[bisphenol B co-treated with bisphenol F co-treated with the compound] results in decreased neuron differentiation] which results in decreased expression of RBFOX3 protein], in Corpus Striatum (PMID 39577800)
- [bisphenol F co-treated with the compound co-treated with bisphenol B] affects nitric oxide metabolic process, in Corpus Striatum (PMID 39577800)
- [[bisphenol F co-treated with the compound co-treated with bisphenol B] affects nitric oxide metabolic process] which results in decreased abundance of Nitric Oxide, in Corpus Striatum (PMID 39577800)
- [bisphenol F co-treated with the compound co-treated with bisphenol B co-treated with NG-Nitroarginine Methyl Ester] affects nitric oxide metabolic process, in Corpus Striatum (PMID 39577800)
- [[bisphenol F co-treated with the compound co-treated with bisphenol B co-treated with NG-Nitroarginine Methyl Ester] affects nitric oxide metabolic process] which results in decreased abundance of Nitric Oxide, in Corpus Striatum (PMID 39577800)
- thymoquinone inhibits the reaction [[[bisphenol F co-treated with the compound co-treated with bisphenol B] affects nitric oxide metabolic process] which results in decreased abundance of Nitric Oxide], in Corpus Striatum (PMID 39577800)
- thymoquinone inhibits the reaction [[[bisphenol F co-treated with the compound co-treated with bisphenol B co-treated with NG-Nitroarginine Methyl Ester] affects nitric oxide metabolic process] which results in decreased abundance of Nitric Oxide], in Corpus Striatum (PMID 39577800)
- the compound affects organic acid metabolic process, in Serum (PMID 32203925)
- the compound affects organic acid metabolic process, in Urine (PMID 32203925)
- the compound results in decreased ovarian follicle development, in Ovary, Corpus Luteum (PMID 31424294)
- [the compound co-treated with diethyl phthalate] results in increased positive regulation of apoptotic DNA fragmentation, in Heart (PMID 35900689)
- morin inhibits the reaction [[the compound co-treated with diethyl phthalate] results in increased positive regulation of apoptotic DNA fragmentation], in Heart (PMID 35900689)
- Amiodarone inhibits the reaction [the compound results in increased positive regulation of cell population proliferation], in Pituitary Gland, Cell Line, Tumor (PMID 29146198)
- the compound promotes the reaction [Triiodothyronine results in increased positive regulation of cell population proliferation], in Pituitary Gland, Cell Line (PMID 30099086)
- the compound results in increased positive regulation of cell population proliferation, in Pituitary Gland, Cell Line (PMID 30099086)
- the compound results in increased positive regulation of cell population proliferation, in Pituitary Gland, Cell Line, Tumor (PMID 29146198)
- the compound results in increased positive regulation of heart rate, in Heart (PMID 25723814)
- [the compound co-treated with diethyl phthalate] results in increased positive regulation of hydrogen peroxide biosynthetic process, in Heart (PMID 35900689)
- morin inhibits the reaction [[the compound co-treated with diethyl phthalate] results in increased positive regulation of hydrogen peroxide biosynthetic process], in Heart (PMID 35900689)
- [the compound co-treated with diethyl phthalate] results in increased positive regulation of lipid catabolic process, in Heart (PMID 35900689)
- morin inhibits the reaction [[the compound co-treated with diethyl phthalate] results in increased positive regulation of lipid catabolic process], in Heart (PMID 35900689)
- [bisphenol AF co-treated with Dichloroethylenes analog co-treated with the compound co-treated with Methoxychlor] results in increased positive regulation of organ growth, in Uterus (PMID 27473340)
- [the compound co-treated with Methoxychlor] results in increased positive regulation of organ growth, in Uterus (PMID 27473340)
- the compound results in increased positive regulation of organ growth, in Uterus (PMID 27473340)
- [the compound co-treated with diethyl phthalate] results in increased positive regulation of protein oxidation, in Heart (PMID 35900689)
- morin inhibits the reaction [[the compound co-treated with diethyl phthalate] results in increased positive regulation of protein oxidation], in Heart (PMID 35900689)
- the compound results in increased positive regulation of reactive oxygen species biosynthetic process, in Testis (PMID 29940534)
- the compound results in increased positive regulation of thyroid hormone mediated signaling pathway, in Pituitary Gland, Cell Line, Tumor (PMID 29146198)
- the compound results in decreased progesterone biosynthetic process, in Plasma (PMID 31424294)
- the compound affects progesterone metabolic process, in Serum (PMID 37357847)
- [the compound affects progesterone metabolic process] which results in decreased abundance of Progesterone, in Serum (PMID 37357847)
- the compound results in increased protein oxidation, in Liver (PMID 31344369)
- [bisphenol B co-treated with bisphenol F co-treated with the compound] affects psychomotor behavior (PMID 39577800)
- [bisphenol B co-treated with bisphenol F co-treated with the compound co-treated with NG-Nitroarginine Methyl Ester] affects psychomotor behavior (PMID 39577800)
- thymoquinone affects the reaction [[bisphenol B co-treated with bisphenol F co-treated with the compound] affects psychomotor behavior] (PMID 39577800)
- thymoquinone affects the reaction [[bisphenol B co-treated with bisphenol F co-treated with the compound co-treated with NG-Nitroarginine Methyl Ester] affects psychomotor behavior] (PMID 39577800)
- the compound affects reactive oxygen species metabolic process, in Leydig Cells (PMID 37357847)
- [the compound affects reactive oxygen species metabolic process] which results in increased abundance of Reactive Oxygen Species, in Leydig Cells (PMID 37357847)
- 4-(2-phenyl-5,7-bis(trifluoromethyl)pyrazolo(1,5-a)pyrimidin-3-yl)phenol inhibits the reaction [the compound results in increased release of sequestered calcium ion into cytosol by sarcoplasmic reticulum], in Heart Ventricles, Myocytes, Cardiac, Cells, Cultured (PMID 25723814)
- the compound results in increased release of sequestered calcium ion into cytosol by sarcoplasmic reticulum, in Heart Ventricles, Myocytes, Cardiac, Cells, Cultured (PMID 25723814)
- the compound affects spermatogenesis, in Epididymis (PMID 34838688)
- the compound affects spermatogenesis, in Epididymis, Spermatogonia (PMID 34838688)
- the compound affects spermatogenesis, in Epididymis, Spermatocytes (PMID 34838688)
- the compound affects spermatogenesis, in Epididymis, Spermatids (PMID 34838688)
- [the compound affects spermatogenesis] which results in decreased sperm motility, in Epididymis (PMID 34838688)
- the compound results in decreased spermatogenesis, in Testis (PMID 29940534)
- the compound results in decreased sperm motility, in Epididymis (PMID 34838688)
- the compound affects testosterone biosynthetic process, in Serum (PMID 37357847)
- [the compound affects testosterone biosynthetic process] which results in decreased abundance of Testosterone, in Serum (PMID 37357847)
- the compound results in increased testosterone biosynthetic process, in Plasma (PMID 31424294)
- the compound results in decreased testosterone secretion, in Leydig Cells (PMID 37357847)
- [the compound results in decreased testosterone secretion] which results in decreased secretion of Testosterone, in Leydig Cells (PMID 37357847)
- Fulvestrant inhibits the reaction [[the compound results in decreased testosterone secretion] which results in decreased secretion of Testosterone], in Leydig Cells (PMID 37357847)
- Vitamin E inhibits the reaction [[the compound results in decreased testosterone secretion] which results in decreased secretion of Testosterone], in Leydig Cells (PMID 37357847)
- the compound results in increased triglyceride biosynthetic process, in Serum (PMID 31344369)

Compound: bisphenol S (MeSH C543008)
